BioModels MODEL2406180001: Exhaustive Analysis of the Modular Structure of the Spliceosomal Assembly Network: A Petri Net Approach

Organism: Homo sapiens
Publication: doi:10.3233/ISB-2010-0419

We designed a structured model of spliceosome assembly, which combines the demands on a platform that i) can display involved factors and concurrent processes, ii) offers the possibility to run computational methods for knowledge extraction, and iii) is successively extendable as new insights into spliceosome function are reported by experimental reports. The network consists of 161 transitions (reactions) and 140 places (reactants). All reactions are part of at least one of the 71 T-invariants. These T-invariants define pathways, which are in good agreement with the current knowledge and known hypotheses on reaction sequences during spliceosome assembly, hence contributing to a functional spliceosome. We demonstrate that present knowledge, in particular of the initial part of the assembly process, describes parallelism and interaction of signaling routes, which indicate functional redundancy and reflect the dependency of spliceosome assembly initiation on different cellular conditions.


Species
- BPS: symbol P0; initial 0
- 3ss: symbol P1; initial 0
- U2AF35: symbol P2; initial 0; UniProt Q01081 U2AF1
- U2_PPT: symbol P3; initial 0
- U1C: symbol P4; initial 0; UniProt P09234 SNRPC
- U1: symbol P5; initial 0; UniProt P08621 SNRNP70; UniProt P09012 SNRPA; UniProt P09234 SNRPC; CHEBI:84596; KEGG K14276; GO:0005685
- U1_CBC: symbol P6; initial 0
- U1_SF1_U2AF: symbol P7; initial 0
- U2AF_SC35_5ss: symbol P8; initial 0
- 12S_U2_core: symbol P9; initial 0
- U2B: symbol P10; initial 0; KEGG K11094
- U2A: symbol P11; initial 0; KEGG K11092
- UAP56: symbol P12; initial 0; KEGG K12812
- U1_Prp5_U2: symbol P13; initial 0
- U1U2_bridge: symbol P14; initial 0
- U1U2_BPS: symbol P15; initial 0
- SF1: symbol P16; initial 0; UniProt Q15637 SF1
- SF3a60: symbol P17; initial 0; KEGG hsa:10946; UniProt Q12874 SF3A3
- ASFp_U1_5ss: symbol P18; initial 0
- U2AF: symbol P19; initial 0; GO:0089701
- U2_BPS: symbol P20; initial 0
- Prp5: symbol P21; initial 0; KEGG K12811
- U2: symbol P22; initial 0; KEGG K14277; GO:0005686
- U5_Prp8: symbol P23; initial 0
- Prp38: symbol P24; initial 0; KEGG K12851
- U2U6U5_5ss: symbol P25; initial 0
- U1_5ss_destab: symbol P26; initial 0
- U4U6U5_conf3: symbol P27; initial 0
- ADP: symbol P28; initial 0; CHEBI:16761
- ATP: symbol P29; initial 0; CHEBI:15422
- Prp28: symbol P30; initial 0; KEGG K12858
- hDib1: symbol P31; initial 0; UniProt Q06819 DIB1
- SF3b125: symbol P32; initial 0; KEGG K12835
- SC35: symbol P33; initial 0; UniProt Q01130 SRSF2
- PPT: symbol P34; initial 0
- 15S_U2: symbol P35; initial 0
- SF3a: symbol P36; initial 0; KEGG K12825; KEGG K12826; KEGG K12827
- U1_5ss: symbol P37; initial 0
- ASF_SF2: symbol P38; initial 0; UniProt B7PBN4
- 5ss: symbol P39; initial 0
- CypH_trimer: symbol P40; initial 0; KEGG K09567; KEGG K12843; KEGG K12662
- GDP: symbol P41; initial 0; CHEBI:17552
- GTP: symbol P42; initial 0; CHEBI:15996
- U4U6U5_conf1: symbol P43; initial 0
- Brr2_ass: symbol P44; initial 0
- hLin1: symbol P45; initial 0; UniProt P38852 LIN1
- U4U6_complex: symbol P46; initial 0; GO:0071001
- U4U6U5_conf2: symbol P47; initial 0
- tris_27K: symbol P48; initial 0; UniProt Q8WVK2 SNRNP27
- hSad1: symbol P49; initial 0; UniProt Q8TDC3 BRSK1
- hSnu66: symbol P50; initial 0; UniProt O43290 SART1
- Prp24: symbol P51; initial 0; UniProt P49960 PRP24
- Sm: symbol P52; initial 0; UniProt Q0ZAI8
- U2AF65: symbol P53; initial 0; UniProt P26368 U2AF2
- U1_SC35_SF1: symbol P54; initial 0
- SF1_U2AF: symbol P55; initial 0
- SF1_BPS: symbol P56; initial 0
- U1U2_remod: symbol P57; initial 0
- U2_UAP56_ass: symbol P58; initial 0
- U2_remod1: symbol P59; initial 0
- U1_SF1: symbol P60; initial 0; GO:0005685; UniProt Q15637 SF1
- FBP11: symbol P61; initial 0; UniProt O75400 PRPF40A; KEGG hsa:55660
- PTB_PPT: symbol P62; initial 0; KEGG K13218
- PTB: symbol P63; initial 0; UniProt P26599 PTBP1; KEGG K13218
- U1_5ss_block: symbol P64; initial 0
- Prp19: symbol P65; initial 0; GO:0000974
- 14S_NTC_Prp19: symbol P66; initial 0
- NTC_heteromer: symbol P67; initial 0; GO:0000974
- SKIP: symbol P68; initial 0; KEGG K06063
- Prp31: symbol P69; initial 0; KEGG K12844
- Prp3: symbol P70; initial 0; KEGG K12843
- Lsm: symbol P71; initial 0; KEGG K12620; KEGG K12621; KEGG K12622; KEGG K12623; KEGG K12624; KEGG K12625; KEGG K12626; KEGG K12627
- U2_3ss_U6_5ss_U5: symbol P72; initial 0
- Prp2_ass: symbol P73; initial 0
- U2_3ss_U6_5ssfree_U5: symbol P74; initial 0
- Spp2: symbol P75; initial 0; UniProt Q02521 SPP2
- Prp2: symbol P76; initial 0; KEGG K12814
- intron: symbol P77; initial 0
- SF3b49: symbol P78; initial 0; KEGG hsa:10262; UniProt Q15427 SF3B4
- SF3b14a: symbol P79; initial 0; KEGG hsa:51639; UniProt Q9Y3B4 SF3B6
- SF3b14b: symbol P80; initial 0; KEGG hsa:84844; UniProt Q9Y3B4 SF3B6
- SF3b10: symbol P81; initial 0; KEGG K12832
- hPrp43: symbol P82; initial 0; UniProt O43143 DHX15
- HSP73: symbol P83; initial 0; UniProt P11142 HSPA8
- DDX35: symbol P84; initial 0; KEGG K13117
- hPrp6: symbol P85; initial 0; UniProt O94906 PRPF6
- Prp16: symbol P86; initial 0; KEGG K12815
- Prp18: symbol P87; initial 0; KEGG K12817
- Slu7: symbol P88; initial 0; KEGG K12819
- Prp17: symbol P89; initial 0; KEGG K12816
- U2_5ss_U6_U5_conf1: symbol P90; initial 0; NCIT:C13449
- Prp22: symbol P91; initial 0; KEGG K12818
- U2U6U5_3ss: symbol P92; initial 0
- post_splsom_complex: symbol P93; initial 0; GO:0071020
- spliced_mRNA: symbol P94; initial 0
- U2U6_lariat: symbol P95; initial 0
- 35S_U5: symbol P96; initial 0
- Spp382: symbol P97; initial 0; KEGG hsa:24144
- Prp43_ass: symbol P98; initial 0
- U2_3ss_U6_5m_discard: symbol P99; initial 0
- U2_5ss_U6_U5_conf2: symbol P100; initial 0; NCIT:C13449
- SF3a66: symbol P101; initial 0; KEGG hsa:8175; UniProt Q15428 SF3A2
- SF3a120: symbol P102; initial 0; KEGG hsa:10291; UniProt Q15459 SF3A1
- SF3b155: symbol P103; initial 0; KEGG hsa:23451; UniProt O75533 SF3B1
- SF3b130: symbol P104; initial 0; KEGG hsa:23450; UniProt Q15393 SF3B3
- SF3b145: symbol P105; initial 0; KEGG hsa:10992; UniProt Q13435 SF3B2
- SF3b: symbol P106; initial 0; KEGG K12828; KEGG K12829; KEGG K12830; KEGG K12831; KEGG K12832
- pre_U5_trimer: symbol P107; initial 0
- pre_U5_heteromer: symbol P108; initial 0
- U5_40K: symbol P109; initial 0; UniProt Q5CU80
- U5snRNA: symbol P110; initial 0; KEGG K14279
- U5_Brr2: symbol P111; initial 0
- U5_Snu114: symbol P112; initial 0
- P3P4_dim: symbol P113; initial 0; KEGG K12662; KEGG K12843
- Prp4: symbol P114; initial 0; KEGG K12662
- CypH: symbol P115; initial 0; UniProt O43447 PPIH; KEGG K09567
- TIA_int: symbol P116; initial 0; UniProt P31483 TIA1
- TIA1: symbol P117; initial 0; UniProt P31483 TIA1
- 5ss_int: symbol P118; initial 0
- U1snRNA: symbol P119; initial 0; CHEBI:84596
- U170K: symbol P120; initial 0; UniProt P08621 SNRNP70
- U1A: symbol P121; initial 0; UniProt P09012 SNRPA
- LUC7: symbol P122; initial 0; KEGG K13212
- CBC: symbol P123; initial 0; UniProt Q09161 NCBP1; UniProt P52298 NCBP2
- 5ss_ex: symbol P124; initial 0
- ASFp: symbol P125; initial 0; KEGG K12890
- SRPK1: symbol P126; initial 0; KEGG K15409
- ASFp_ex: symbol P127; initial 0
- U6: symbol P128; initial 0; KEGG K14280; GO:0005688
- Snu13: symbol P129; initial 0; KEGG K12845
- U4snRNA: symbol P130; initial 0; KEGG K14278
- U6snRNA: symbol P131; initial 0; KEGG K14280
- U1U2_UAP56_ass: symbol P132; initial 0
- U1_SC35_U2: symbol P133; initial 0
- U2AF_PPT_3ss: symbol P134; initial 0
- U2_remod2: symbol P135; initial 0
- SPF45: symbol P136; initial 0; KEGG K12840
- SPF30: symbol P137; initial 0; KEGG K12839
- U4: symbol P138; initial 0; KEGG K14278; GO:0005687
- 20S_U5: symbol P139; initial 0

Reactions
1. U2AF35_3ss_bdg: 3ss + PPT + U2AF => U2AF_PPT_3ss
2. 3ss_in: (nothing) => 3ss
3. PPT_in: (nothing) => PPT
4. BPS_in: (nothing) => BPS
5. U2AF35_in: (nothing) => U2AF35
6. U2AF65_in: (nothing) => U2AF65
7. U2AF_dim (protein complex formation): U2AF35 + U2AF65 => U2AF
   GO:0046983
8. SF1_BPS_bdg: SF1 + BPS => SF1_BPS
9. SF3b155_U2AF65_bdg: U2AF_PPT_3ss + U2 + hPrp43 + SPF45 + SPF30 => U2_PPT
10. U1C_TIA1_bdg1 (non-covalent binding): ASFp_U1_5ss + TIA_int => U1_5ss
11. U1_CBC_5ss_bdg (non-covalent binding): U1_CBC + 5ss => U1_5ss
12. 5ss_in: (nothing) => 5ss
13. ASFp_U170K_bdg (non-covalent binding): 5ss + U1 + ASFp_ex => ASFp_U1_5ss
14. 17S_U2_matur2: 15S_U2 + SF3a => U2 + SF3b125
15. SF1_U2AF_bdg: U2AF_PPT_3ss + SF1_BPS => SF1_U2AF
16. FBP11_in: (nothing) => FBP11
17. U1_indep_5ss_act: 5ss + SF1_U2AF + SC35 => U2AF_SC35_5ss
18. U170K_U2AF35_bdg: FBP11 + SC35 + SF1_U2AF + U1_5ss => U1_SF1_U2AF
19. 12S_U2_core_in: (nothing) => 12S_U2_core
20. U2B_in: (nothing) => U2B
21. U2A_in: (nothing) => U2A
22. 15S_U2_matur: 12S_U2_core + U2B + U2A + SF3b => 15S_U2
23. 17S_U2_matur1: 15S_U2 + ATP + SF3a + SF3b125 => U2 + ADP
24. unwind2_U2_stl2: U2_PPT + ATP + Prp5 => U2_remod1 + ADP + SF3a60
   PMID 9476892, PMID 14610285
25. U2_BPS_bdg1: U1_SF1_U2AF + ATP + U2_UAP56_ass => U2AF + SF1 + U1U2_BPS + ADP
26. UAP56_U2AF65_bdg2 (non-covalent binding): UAP56 + U1U2_remod => U1U2_UAP56_ass
27. UAP56_in: (nothing) => UAP56
28. U1_Prp5_U2_bdg: Prp5 + U2 + U1 => U1_Prp5_U2
29. U1_5ss_U2_U2AF_bdg: 5ss + U1_Prp5_U2 + SF1_U2AF => U1U2_bridge
30. U1U2_BPS_bdg (catalysis): ATP + 2 U1U2_UAP56_ass => ADP + SF1 + U2AF + U1U2_BPS
31. U1C_TIA1_bdg2 (non-covalent binding): U1 + TIA_int + 5ss => U1_5ss
32. U2_BPS_bdg2: U2AF_SC35_5ss + U2_UAP56_ass => U2AF + SF1 + U2_BPS
33. U6_5ss_bdg2 (non-covalent binding): U2_BPS + U4U6U5_conf3 => Prp28 + U4 + Prp38 + hDib1 + U2U6U5_5ss
34. U6_5ss_bdg1 (non-covalent binding): U1_5ss_destab + U4U6U5_conf3 => U2U6U5_5ss + hDib1 + Prp38 + U1 + Prp28 + U4
35. U1C_diss (dissociation): ATP + U5_Prp8 + U1U2_BPS + Prp28 => Prp5 + U1_5ss_destab + ADP + U1C
36. unwind3_U2_stl2: ATP + Prp5 + U1_SC35_U2 => ADP + SF3a60 + U2_remod2
37. U4_out: U4 => (nothing)
38. Prp5_in: (nothing) => Prp5
39. Prp5_out: Prp5 => (nothing)
40. hDib1_out: hDib1 => (nothing)
41. U1_out: U1 => (nothing)
42. U1_5ss_bdg (non-covalent binding): 5ss + U1 => U1_5ss
43. CypH_trimer_out: CypH_trimer => (nothing)
44. hPrp6_in: (nothing) => hPrp6
45. GDP_out: GDP => (nothing)
46. GTP_in: (nothing) => GTP
47. Snu114_Brr2_act: GTP + U4U6U5_conf2 => Brr2_ass + GDP
   PMID 9476892, PMID 15506927, PMID 16885028
48. U4_U6_bdg: Prp31 + Prp24 + U4 + U6 => U4U6_complex
49. U4U6U5_stab: tris_27K + hSad1 + hSnu66 + U4U6U5_conf1 => hLin1 + U4U6U5_conf2
50. tris_27K_in: (nothing) => tris_27K
51. hSad1_in: (nothing) => hSad1
52. hSnu66_in: (nothing) => hSnu66
53. U4U6_uwd: Brr2_ass + Prp19 + ATP => ADP + U4U6U5_conf3 + CypH_trimer
   PMID 25670679
54. U4U6_U5_bdg: hPrp6 + U4U6_complex + Prp38 + CypH_trimer + 20S_U5 => U4U6U5_conf1
   PMID 16723661, PMID 15314151, PMID 9582287
55. Prp24_in: (nothing) => Prp24
56. unwind1_U2_stl2: U1U2_bridge + ATP => U1U2_remod + ADP + SF3a60
   PMID 9476892, PMID 14713954
57. U1_SC35_SF1_bdg: SC35 + SF1_BPS + U1_5ss => U1_SC35_SF1
58. UAP56_U2AF65_bdg1: UAP56 + U2_remod1 => U2_UAP56_ass
59. U1_SF1_bdg: SF1_BPS + U1_5ss + FBP11 => U1_SF1
60. U1_SF1_U2AF_bdg: U1_SF1 + U2AF_PPT_3ss => U1_SF1_U2AF
61. U1_5ss_block_out: U1_5ss_block => (nothing)
62. PTB_PPT_bdg: U1_5ss + PTB + PPT => PTB_PPT
63. E_complex_inhib (inhibition): PTB_PPT => U1_5ss + U1_5ss_block
64. PTB_in: (nothing) => PTB
65. Prp19_in: (nothing) => Prp19
66. Prp19_stab: Prp19 + NTC_heteromer => 14S_NTC_Prp19
   PMID 15175653
67. NTC_form (protein complex formation): (nothing) => NTC_heteromer
68. SKIP_in: (nothing) => SKIP
69. B_compl_act: SKIP + U2U6U5_5ss + 14S_NTC_Prp19 => Prp3 + Prp31 + U2_3ss_U6_5ss_U5 + Lsm
   PMID 12411573
70. 1st_catal_step (catalysis): Prp2_ass + ATP + U2_3ss_U6_5ss_U5 => ADP + U2_3ss_U6_5ssfree_U5
   GO:0071012, GO:0000375, PMID 17940139
71. Spp2_Prp2_sact: Prp2 + Spp2 => Prp2_ass
72. Spp2_in: (nothing) => Spp2
73. Prp2_in: (nothing) => Prp2
74. hPrp6_out: hPrp6 => (nothing)
75. SF3b10_out: SF3b10 => (nothing)
76. SKIP_out: SKIP => (nothing)
77. 5ss_out: intron => (nothing)
78. U2_release: GTP + U2U6_lariat => GDP + intron + U2 + U6
   PMID 16885028
79. SF3b49_out: SF3b49 => (nothing)
80. SF3b14b_out: SF3b14b => (nothing)
81. SF3b14a_out: SF3b14a => (nothing)
82. mRNA_out: spliced_mRNA => (nothing)
83. U2_out: U2 => (nothing)
84. 14S_NTC_Prp19_out: 14S_NTC_Prp19 => (nothing)
85. 20S_U5_out: 20S_U5 => (nothing)
86. 35S_U5_conv: Prp28 + hDib1 + 35S_U5 => 14S_NTC_Prp19 + SKIP + 20S_U5
   PMID 12411573
87. HSP73_in: (nothing) => HSP73
88. DDX35_in: (nothing) => DDX35
89. Slu7_in: (nothing) => Slu7
90. Prp17_in: (nothing) => Prp17
91. Prp18_in: (nothing) => Prp18
92. Prp22_in: (nothing) => Prp22
93. U2U6U5_3ss_remod: Prp17 + Slu7 + Prp18 + Prp22 + ATP + U2_5ss_U6_U5_conf2 => Prp16 + ADP + U2U6U5_3ss
   PMID 9476892, PMID 16680161, PMID 9524130, PMID 17626844
94. U2_3ss_U6_5ss_U5_remod: HSP73 + DDX35 + Prp16 + ATP + U2_3ss_U6_5ssfree_U5 => ASF_SF2 + SC35 + U2_5ss_U6_U5_conf1 + ADP
   PMID 12411573
95. 2nd_catal_step (catalysis): U2U6U5_3ss => post_splsom_complex + spliced_mRNA
   GO:0071013, PMID 9476892
96. intron_release: post_splsom_complex + Prp43_ass + ATP => 35S_U5 + hPrp6 + U2U6_lariat + ADP
   PMID 16885028, PMID 12212850
97. Spp382_hPrp43_act: Spp382 + hPrp43 => Prp43_ass
98. Spp382_in: (nothing) => Spp382
99. Prp43_in: (nothing) => hPrp43
100. discard_pathway: U2_3ss_U6_5m_discard => (nothing)
   PMID 9476892, PMID 8324826, PMID 16103217
101. premature_ATP_hydrol: ATP + U2_5ss_U6_U5_conf1 + Prp43_ass => Prp16 + U2_3ss_U6_5m_discard + ADP
   PMID 9476892, PMID 16103217
102. Prp16_remod_step: U2_5ss_U6_U5_conf1 => SF3b14b + SF3b10 + SF3b14a + SF3b49 + U2_5ss_U6_U5_conf2
   PMID 12411573, PMID 16103217, PMID 9524131
103. Prp28_out: Prp28 => (nothing)
104. ASF_SF2_out: ASF_SF2 => (nothing)
105. SF3a_dim (protein complex formation): SF3a66 + SF3a120 + SF3a60 => SF3a
106. SF3a66_in: (nothing) => SF3a66
107. SF3a120_in: (nothing) => SF3a120
108. SF3b10_in: (nothing) => SF3b10
109. SF3b14a_in: (nothing) => SF3b14a
110. SF3b125_in: (nothing) => SF3b125
111. SF3b155_in: (nothing) => SF3b155
112. SF3b_dim (protein complex formation): SF3b14a + SF3b125 + SF3b155 + SF3b130 + SF3b145 + SF3b49 + SF3b10 + SF3b14b + ATP => ADP + SF3b
113. SF3b49_in: (nothing) => SF3b49
114. SF3b130_in: (nothing) => SF3b130
115. SF3b145_in: (nothing) => SF3b145
116. SF3b14b_in: (nothing) => SF3b14b
117. Prp28_in: (nothing) => Prp28
118. hDib1_in: (nothing) => hDib1
119. Prp8_trimer: U5_Prp8 + U5_Snu114 + U5_Brr2 => pre_U5_trimer
   PMID 16723661
120. U5_aux_bdg: pre_U5_trimer + U5_40K => pre_U5_heteromer
121. U5_40K_in: (nothing) => U5_40K
122. U5_Snu114_in: (nothing) => U5_Snu114
123. U5_Brr2_in: (nothing) => U5_Brr2
124. U5_matur: Prp28 + pre_U5_heteromer + hLin1 + hDib1 + U5snRNA + Sm => 20S_U5
125. U5_Prp8_in: (nothing) => U5_Prp8
126. U5snRNA_in: (nothing) => U5snRNA
127. CypH_P3P4dim_bdg: P3P4_dim + CypH => CypH_trimer
   PMID 16885028, PMID 16723661
128. Prp3_Prp4_bdg: Prp3 + Prp4 => P3P4_dim
   PMID 16723661, PMID 12374753, PMID 9570313
129. CypH_in: (nothing) => CypH
130. Prp4_in: (nothing) => Prp4
131. TIA1_in: (nothing) => TIA1
132. TIA1_5ss_int_bdg (non-covalent binding): TIA1 + 5ss_int => TIA_int
133. 5ss_int_in: (nothing) => 5ss_int
134. U1snRNA_in: (nothing) => U1snRNA
135. U170K_in: (nothing) => U170K
136. U1A_in: (nothing) => U1A
137. U1_matur (production): U1C + U170K + U1snRNA + U1A => U1
138. U1_CBC_bdg (non-covalent binding): U1 + U2AF + CBC + LUC7 => U1_CBC
139. CBC_in: (nothing) => CBC
140. LUC7_in: (nothing) => LUC7
141. ASF_SF2_in: (nothing) => ASF_SF2
142. ASFp_ex_bdg (non-covalent binding): ASFp + 5ss_ex => ASFp_ex
143. 5ss_ex_in: (nothing) => 5ss_ex
144. ASF_phosph (phosphorylation): SRPK1 + ATP + ASF_SF2 => ADP + ASFp + SRPK1
   GO:0016310
145. ADP_out: ADP => (nothing)
146. ATP_in: (nothing) => ATP
147. Snu13_in: (nothing) => Snu13
148. U4_matur: Snu13 + U4snRNA + Sm => U4
149. Sm_in: (nothing) => Sm
150. U4snRNA_in: (nothing) => U4snRNA
151. U6_matur: U6snRNA + Lsm => U6
152. U6snRNA_in: (nothing) => U6snRNA
153. U2_SC35_bdg: U1_SC35_SF1 + U2 => U1_SC35_U2
154. SC35_out: SC35 => (nothing)
155. SC35_in: (nothing) => SC35
156. U2_BPS_bdg3 (non-covalent binding): ATP + UAP56 + U2_remod2 => SF1 + ADP + U1U2_BPS
157. SF1_out: SF1 => (nothing)
158. SF1_in: (nothing) => SF1
159. SPF30_in: (nothing) => SPF30
160. SPF45_in: (nothing) => SPF45
161. U6_out: U6 => (nothing)